Salts
Mus musculus, Comparative Toxicogenomics Database, MeSH D012492

Interactions in context:
- TAS1R3 protein affects the susceptibility to Salts (PMID 19244541)
- TRPM5 protein affects the susceptibility to Salts (PMID 19244541)
- TRPV1 protein affects the susceptibility to Salts (PMID 19244541)
- TRPV1 protein alternative form affects the susceptibility to Salts (PMID 15146042)

Effects on cell and tissue processes:
- [Water co-treated with Salts co-treated with Glucose] results in increased cellular response to starvation, in Embryo, Mammalian, Fibroblasts (PMID 26483381)
- [[Water co-treated with Salts co-treated with Glucose] results in increased cellular response to starvation] which results in increased expression of and results in increased degradation of MAP1LC3B protein, in Embryo, Mammalian, Fibroblasts (PMID 26483381)
- [[Water co-treated with Salts co-treated with Glucose] results in increased cellular response to starvation] which results in increased expression of and results in increased degradation of SQSTM1 protein, in Embryo, Mammalian, Fibroblasts (PMID 26483381)
- [[Water co-treated with Salts co-treated with Glucose] results in increased cellular response to starvation] which results in increased positive regulation of autophagosome assembly, in Embryo, Mammalian, Fibroblasts, Autophagosomes (PMID 26483381)
- [[Water co-treated with Salts co-treated with Glucose] results in increased cellular response to starvation] which results in increased positive regulation of lysosomal protein catabolic process, in Embryo, Mammalian, Fibroblasts, Lysosomes (PMID 26483381)
- [[[Water co-treated with Salts co-treated with Glucose] results in increased cellular response to starvation] which results in increased positive regulation of lysosomal protein catabolic process] which results in increased degradation of MAP1LC3B protein, in Embryo, Mammalian, Fibroblasts, Lysosomes (PMID 26483381)
- [[[Water co-treated with Salts co-treated with Glucose] results in increased cellular response to starvation] which results in increased positive regulation of lysosomal protein catabolic process] which results in increased degradation of SQSTM1 protein, in Embryo, Mammalian, Fibroblasts, Lysosomes (PMID 26483381)
- [[Water co-treated with Salts co-treated with Glucose] results in increased cellular response to starvation] which results in increased positive regulation of protein polymerization, in Embryo, Mammalian, Fibroblasts, Inclusion Bodies (PMID 26483381)
- [[[Water co-treated with Salts co-treated with Glucose] results in increased cellular response to starvation] which results in increased positive regulation of protein polymerization] which affects the localization of SQSTM1 protein, in Embryo, Mammalian, Fibroblasts, Inclusion Bodies (PMID 26483381)
- [[Water co-treated with Salts co-treated with Glucose] results in increased cellular response to starvation] which results in increased positive regulation of protein targeting to vacuole involved in autophagy, in Embryo, Mammalian, Fibroblasts, Autophagosomes (PMID 26483381)
- [[[Water co-treated with Salts co-treated with Glucose] results in increased cellular response to starvation] which results in increased positive regulation of protein targeting to vacuole involved in autophagy] which affects the localization of MAP1LC3B protein, in Embryo, Mammalian, Fibroblasts, Autophagosomes (PMID 26483381)
- [[[Water co-treated with Salts co-treated with Glucose] results in increased cellular response to starvation] which results in increased positive regulation of protein targeting to vacuole involved in autophagy] which affects the localization of SQSTM1 protein, in Embryo, Mammalian, Fibroblasts, Autophagosomes (PMID 26483381)
